Emulsifying Agents
Homo sapiens, Comparative Toxicogenomics Database, MeSH D045703

Effects on cell and tissue processes:
- [abamectin co-treated with Polysorbates co-treated with Emulsifying Agents] affects plasma membrane organization, in Caco-2 Cells (PMID 34417632)
- Emulsifying Agents affects plasma membrane organization, in Caco-2 Cells (PMID 34417632)
- Emulsifying Agents inhibits the reaction [Verapamil results in increased positive regulation of ATP-dependent activity], in Caco-2 Cells (PMID 34417632)
- [abamectin co-treated with Polysorbates co-treated with Emulsifying Agents] results in increased positive regulation of cell death, in Caco-2 Cells (PMID 34417632)
- Emulsifying Agents affects the reaction [abamectin results in increased positive regulation of cell death], in Caco-2 Cells (PMID 34417632)
- [Polysorbates co-treated with Emulsifying Agents] affects the reaction [abamectin results in increased transepithelial transport], in Caco-2 Cells (PMID 34417632)
- [Polysorbates co-treated with Emulsifying Agents] affects the reaction [[abamectin results in increased transepithelial transport] which results in increased secretion of avermectin B(1)a], in Caco-2 Cells (PMID 34417632)
